Pathway figure: The Interplay of Neuronal Mitochondrial Dynamics and Bioenergetics: Implications for Parkinson’s Disease
Paper: The Interplay of Neuronal Mitochondrial Dynamics and Bioenergetics: Implications for Parkinson’s Disease. Victor S. Van Laar, et al. Neurobiol Dis. ;51:43-55. PMC4015731, FIGURE 1

Caption: Following a depolarizing insult, mitochondrial import is inhibited, allowing for the accumulation of full-length PINK1 on the outer mitochondrial membrane (OMM). This triggers translocation of cytosolic Parkin to the mitochondrial outer membrane through an unknown mechanism (blue line). Upon translocation, Parkin begins to ubiquitinate substrates on the OMM, including VDAC1, Miro, and mitofusins (Mfn), which are subsequently targeted for proteasomal degradation. Degradation of Miro also blocks the assembly of the Miro-Milton-Kinesin (KIF5) complex for anterograde transport. These events are then followed by targeting of the depolarized mitochondrion for mitophagy. Information summarized from references detailed in text.
